cis-dihydroethylcatechol dehydrogenase
Rhea reaction RHEA:18101

Enzyme classification: EC 1.3.1.66, cis-dihydroethylcatechol dehydrogenase
Equation: cis-1,2-dihydro-3-ethylcatechol + NAD(+) = 3-ethylcatechol + NADH + H(+)
Left side:
- cis-1,2-dihydro-3-ethylcatechol: CHEBI:16843; formula C8H12O2, charge 0; SMILES CCC1=CC=C[C@H](O)[C@@H]1O
- NAD(+) [NAD(1−)]: CHEBI:57540; formula C21H26N7O14P2, charge -1; SMILES NC(=O)c1ccc[n+]([C@@H]2O[C@H](COP(=O)([O-])OP(=O)([O-])OC[C@H]3O[C@@H](n4cnc5c(N)ncnc54)[C@H](O)[C@@H]3O)[C@@H](O)[C@H]2O)c1
Right side:
- 3-ethylcatechol: CHEBI:16572; formula C8H10O2, charge 0; SMILES CCc1cccc(O)c1O
- NADH [NADH(2−)]: CHEBI:57945; formula C21H27N7O14P2, charge -2; SMILES NC(=O)C1=CN([C@@H]2O[C@H](COP(=O)([O-])OP(=O)([O-])OC[C@H]3O[C@@H](n4cnc5c(N)ncnc54)[C@H](O)[C@@H]3O)[C@@H](O)[C@H]2O)C=CC1
- H(+) [hydron]: CHEBI:15378; formula H, charge 1; SMILES [H+]
Reaction SMILES (left to right): CCC1=CC=C[C@H](O)[C@@H]1O.NC(=O)C1=CC=C[N+]([C@@H]2O[C@H](COP(=O)([O-])OP(=O)([O-])OC[C@H]3O[C@@H](N4C=NC5=C4N=CN=C5N)[C@H](O)[C@@H]3O)[C@@H](O)[C@H]2O)=C1>>CCC1=CC=CC(O)=C1O.NC(=O)C1=CN([C@@H]2O[C@H](COP(=O)([O-])OP(=O)([O-])OC[C@H]3O[C@@H](N4C=NC5=C4N=CN=C5N)[C@H](O)[C@@H]3O)[C@@H](O)[C@H]2O)C=CC1.[H+]
Status: approved, chemically balanced.
Gene Ontology function: GO:0018519 cis-dihydroethylcatechol dehydrogenase activity
Cross-references: MetaCyc 1.3.1.66-RXN; KEGG R05313

Literature: PMID:4699984
